Compound: Picrasin C
KEGG compound C08776
Also called: Nigakilactone J; Quassin

[Properties]
  Formula: C23H34O7
  Exact mass: 422.2305
  Mol weight: 422.51

[Classification]
  Phytochemical compounds > Terpenoids > Triterpenoids (C30) > Dammarenes

[Cross-references]
  CAS: 33804-89-6
  PubChem: 10969
  ChEBI: 8203
  KNApSAcK: C00003724
  J-GLOBAL: J34.258K
